Organism: Saccharomyces cerevisiae
Source: iPTMnet
Note: the organism is that of the substrates

Substrates (phosphorylation sites) (1):
- MYO5 (myosin 5): S357 (PhosphoGRID); PMID 15665377, 16478726, 17287358, 17330950, 17563356, 18407956, 19684113, 19779198, 19795423, 19823750, 20702584, 21177495

Enzyme: YPK2
